Regulon: FMN regulon
Species: Bradyrhizobium japonicum USDA 110
Database: RegPrecise 3
Biological process: Riboflavin biosynthesis
Effector: Flavin mononucleotide
Regulator family: RF00050
Regulog: FMN - Rhizobiales
Regulator type: RNA regulatory element
Size: 1 genes in 1 operons
Method: comparative genomics reconstruction; positions are relative to the first gene's start codon

Regulated operons:
- ribH2. Element: GATAAGTTCTCAGGG... at -252 (score 108.6). Genes: ribH2 (bll7452): 6,7-dimethyl-8-ribityllumazine synthase (EC 2.5.1.9).
